MNXR107164: mandelonitrile benzaldehyde-lyase (cyanide-forming)

Reaction: (R)-mandelonitrile = benzaldehyde + hydrogen cyanide
Mass and charge balanced.
Compounds:
- (R)-mandelonitrile (MNXM1106179; chebi:18450), C8H7NO, charge 0, SMILES N#C[C@H](O)C1=CC=CC=C1
- benzaldehyde (MNXM371; chebi:17169), C7H6O, charge 0, SMILES O=CC1=CC=CC=C1
- hydrogen cyanide (MNXM727657; chebi:18407), CHN, charge 0, SMILES [H]C#N
EC numbers: 4.1.2.10 ((R)-mandelonitrile lyase)

The same reaction in each source database:
- KEGG R01767 (mandelonitrile benzaldehyde-lyase (cyanide-forming)): Mandelonitrile <=> Hydrogen cyanide + Benzaldehyde
- MetaCyc MANDELONITRILE-LYASE-RXN: (R)-mandelonitrile => hydrogen cyanide + benzaldehyde
- Rhea 18313: (R)-mandelonitrile = benzaldehyde + hydrogen cyanide
- ModelSEED rxn01296 (Mandelonitrile benzaldehyde-lyase (cyanide-forming); (R)-(+)-mandelonitrile lyase; (R)-HNL; (R)-PeHNL; (R)-hydroxynitrile lyase; (R)-mandelonitrile benzaldehyde-lyase (cyanide-forming); (R)-mandelonitrile lyase; (R)-oxynitrilase; AtHNL; D-alpha-hydroxynitrile lyase; D-oxynitrilase; Mandelonitrile benzaldehyde-lyase; PaHNL; PhaMDL; R-selective HNL; R-selective hydroxynitrile lyase; R01767; mandelonitrile benzaldehyde-lyase; mandelonitrile benzaldehyde-lyase (cyanide-forming); oxynitrilase): Mandelonitrile = HCN + Benzaldehyde
- ModelSEED rxn20170 ((R)-mandelonitrile lyase; (R)-(+)-mandelonitrile lyase; (R)-HNL; (R)-PeHNL; (R)-hydroxynitrile lyase; (R)-mandelonitrile benzaldehyde-lyase (cyanide-forming); (R)-oxynitrilase; AtHNL; D-alpha-hydroxynitrile lyase; D-oxynitrilase; MANDELONITRILE-LYASE-RXN.c; Mandelonitrile benzaldehyde-lyase; Mandelonitrile benzaldehyde-lyase (cyanide-forming); PaHNL; PhaMDL; R-selective HNL; R-selective hydroxynitrile lyase; mandelonitrile benzaldehyde-lyase; mandelonitrile benzaldehyde-lyase (cyanide-forming); oxynitrilase): Mandelonitrile = HCN + Benzaldehyde
